Relations of Homo sapiens SPAG4 in Comparative Toxicogenomics Database, through Pathway Commons
This database curates links between chemicals and genes. Its gene-to-gene pairs are inferred by rule, often only because both genes are linked to the same chemical, so the cited papers may not show a direct effect.

SPAG4 has its expression controlled by INS [PMID 28628672]; NOG [PMID 27188386].
SPAG4 has its state changed by AQP7 [PMID 11972053, 32406909]; AQP9 [PMID 11972053, 19341753, 32406909]; AS3MT [PMID 28537708, 32406909]; CTSL [PMID 23968587, 32406909]; GSTO1 [PMID 16930657, 32406909]; PNP [PMID 12928150, 19248796, 32406909]; SLCO1B1 [PMID 16479312, 32406909].
SPAG4 is affected by 17beta-estradiol [PMID 19619570]; 2,3,7,8-tetrachlorodibenzodioxine [PMID 19619570]; 3-isobutyl-1-methyl-7H-xanthine [PMID 28628672]; 4,4'-sulfonyldiphenol [PMID 27685785, 28628672]; all-trans-retinoic acid [PMID 16788091, 33167477]; aristolochic acid A [PMID 33212167]; arsenite(3-) [PMID 32406909]; benzene [PMID 19162166]; benzo[a]pyrene [PMID 22316170, 27901495]; bis(2-ethylhexyl) phthalate [PMID 21079920, 28412506]; bisphenol A [PMID 30903817]; carbamazepine [PMID 25979313]; cobalt dichloride [PMID 22202117]; copper(II) sulfate [PMID 19549813]; cyclosporin A [PMID 20106945, 21632981, 25562108]; dexamethasone [PMID 28628672]; dioxygen [PMID 26516004]; dorsomorphin [PMID 27188386]; hydrogen peroxide [PMID 20044591]; indometacin [PMID 28628672]; mercury dibromide [PMID 26272509, 27188386]; nickel dichloride [PMID 21455298]; phenylmercury acetate [PMID 26272509, 27188386]; quercetin [PMID 21632981]; quinolin-8-ol [PMID 21632981].
SPAG4 is affected by silicon dioxide [PMID 25895662]; testosterone [PMID 33359661]; thimerosal [PMID 27188386]; tris(2-butoxyethyl) phosphate [PMID 29024780]; urethane [PMID 28818685]; valproic acid [PMID 17292431, 25979313, 29154799]; zinc dichloride [PMID 22202117].
SPAG4 is in a complex with G3BP1.